MNXR188177: GTP amine hydrolysis (spontaneous)

Reaction: XTP + NH4(+) = GTP + H(+) + H2O
Mass and charge balanced.
Compounds:
- XTP (MNXM1102152; chebi:61314), C10H11N4O15P3, charge -4, SMILES O=C1NC(=O)C2=C(N1)N([C@@H]1O[C@H](COP(=O)([O-])OP(=O)([O-])OP(=O)([O-])[O-])[C@@H](O)[C@H]1O)C=N2
- NH4(+) (MNXM729302; chebi:28938), H4N, charge 1, SMILES [H][N+]([H])([H])[H]
- GTP (MNXM1103553; chebi:37565), C10H12N5O14P3, charge -4, SMILES NC1=NC2=C(N=CN2[C@@H]2O[C@H](COP(=O)([O-])OP(=O)([O-])OP(=O)([O-])[O-])[C@@H](O)[C@H]2O)C(=O)N1
- H(+) (MNXM1; mnx:PROTON), H, charge 1, SMILES [H+]
- H2O (WATER; mnx:WATER), H2O, charge 0, SMILES [H]O[H]

The same reaction in each source database:
- BiGG GTPHs (GTP amine hydrolysis (spontaneous)): Ammonium + XTP = GTP C10H12N5O14P3 + H+ + H2O H2O
- ModelSEED rxn08679 (GTP amine hydrolysis (spontaneous); GTPHs): H2O + GTP + H+ = NH3 + XTP
